Organism: Homo sapiens

Regulation collected from pathway and interaction resources:
MAP3K3 (Mitogen-activated protein kinase kinase kinase 3) acts on [this gene product] [PhosphoPoint, SPIKE; PMID 14743216, 17145710]
RIPK3 (Receptor-interacting serine/threonine-protein kinase 3) acts on [this gene product] [PhosphoPoint, SPIKE; PMID 14743216, 17145710]
ROCK2 (Rho-associated protein kinase 2) activates [this gene product] [CA1, Cui2007, Wang; PMID 14517206]
Signalling regulators without a cited paper, each acts on [this gene product]: PIM1 [PhosphoSite]
AR (Androgen receptor) regulates transcription of [this gene product] [HTRIdb; PMID 20610535]
ESR2 (Estrogen receptor beta) regulates transcription of [this gene product] [PAZAR; PMID 21235772]
FOXP3 (Forkhead box protein P3) regulates transcription of [this gene product] [HTRIdb; PMID 20554955]
SMARCA4 (SWI/SNF-related matrix-associated actin-dependent regulator of chromatin subfamily A member 4) regulates transcription of [this gene product] [PAZAR; PMID 19505939]
TAL1 (T-cell acute lymphocytic leukemia protein 1) regulates transcription of [this gene product] [PAZAR, ReMap, DoRothEA confidence B; PMID 21795385]
Phosphorylation at Thr186 by PIM1 [PhosphoSite]
Phosphorylation at Ser192 by PIM1 [PhosphoSite]
Phosphorylation at Ser226 by PIM1 [PhosphoSite]
Binding partners, no direction known: BCCIP [HPRD, SPIKE; PMID 16169070]; CAPZA1 [HINT, IntAct; PMID 33961781, 35271311, 37228182, 30021884]; CARMIL1 [ELM, HINT; PMID 16054028, 20357771, 26412145, 32133840, 33961781, 35271311]; CARMIL2 [ELM, HINT; PMID 26412145, 26466680, 33961781, 35271311]; CD2AP [ELM, HINT, LMPID; PMID 12690097, 16707503, 20357771, 20625546, 26412145, 32133840, 33961781, 35271311]; CFTR [HINT, IntAct; PMID 26618866, 29924966, 35156780]; DNM1 [CA1, Cui2007, Wang; PMID 9463375]; GSN [Cui2007, Wang]; HSPA8 [HINT, Lit-BM-17; PMID 20884878, 35271311]; MCC [HINT, SPIKE; PMID 17353931, 35271311, 17145710]; MRPL20 [HPRD, SPIKE; PMID 16169070]; MTPN [HINT, HPRD; PMID 33961781, 35271311, 12488317]; PLEKHO1 [ELM, HINT, LMPID; PMID 15831458, 16707503, 16987810, 20357771, 20625546, 32133840, 33961781, 35271311]; PTN [HPRD, SPIKE; PMID 16169070, 16713569]; SH3KBP1 [ELM, HINT, LMPID; PMID 12690097, 20357771, 32133840, 33961781, 35271311, 16707503]; SYN1 [CA1, Cui2007, Wang; PMID 9463375]; TWF2 [HINT, IntAct, SPIKE; PMID 17353931, 35271311, 17145710]; VASP [CA1, Cui2007, Wang; PMID 9034331]; WASHC2A [ELM, HINT; PMID 20357771, 20498093, 33961781, 35271311]

Intercellular roles and location: intracellular

Target: CAPZB
Identifier: P47756
Protein name: F-actin-capping protein subunit beta